Candidate Homo sapiens genes, from OCR of the figure and alias matching: SMAD7, SMAD2, SMAD4, CDH1

Caption: TGF-β/Smad signaling pathway and its regulation of mucosal barrier components.The TGF-β ligands bind to TβRII/TβRI on the epithelial membrane, forming an activated receptor complex (represented as a “Dimer”) that phosphorylates downstream Smads. The figure highlights two major branches: the canonical Smad2/3–Smad4 complex, which enters the nucleus to induce barrier-protective genes, and the Smad1/5–Snail branch, which drives EMT and fibrosis. Smad7 is shown as a typical negative-feedback inhibitor acting at the receptor level.Key regulatory points(1) Epithelial cells: TGF-β/Smad balances epithelial cell differentiation, apoptosis and EMT, exerting context-dependent protective or injurious effects on the barrier.(2) TJs: Under homeostatic conditions, the Smad2/3–Smad4 branch supports the expression of ZO-1, Claudins and Occludin; in fibrotic states, the Smad1/5–Snail–CTGF axis promotes EMT and collagen deposition, leading to tight-junction loss.(3) Mucus layer: By regulating epithelial differentiation and inflammatory mediators, TGF-β/Smad indirectly affects goblet-cell function and the expression of MUC5AC/MUC2, thereby influencing mucus-layer stability.(4) Basement membrane/ECM: TGF-β/Smad modulates ECM synthesis and remodeling via CTGF and MMPs (such as MMP-9); moderate activation favors repair, whereas persistent overactivation leads to excessive ECM deposition and basement-membrane fibrosis.Symbol legend: ‘→’ indicates activation/promotion; ‘┤’ indicates inhibition/negative feedback; ‘↔’ indicates synergy; ‘‘ indicates subordination
Paper: Research progress on regulatory mechanisms of mucosal barriers and their applications in allergic diseases. Yipeng Zhang, et al. Front Immunol. 2026 Jan 27;17(NA). PMC12886358, F2
Pathway figure: TGFB/Smad signaling pathway and its regulation of mucosal barrier components
